Protein complexes predicted from mass spectrometry experiments, hu.MAP 3.0, confidence level 1 of 6 (1 is the highest)
Organism: Homo sapiens
Each line gives the genes, then the name.

ANOS1, TSHZ3 -> Complex 00120.1
CDK20, CFAP20 -> Complex 00121.1
GJB3, GJB5 -> Complex 00122.1
PHKG2, PHKA2, PHKA1, PHKG1, FAM171B, PHKB -> Complex 00123.1
HMGN4, BANF1, RSF1 -> Complex 00124.1
POMC, E2F4 -> Complex 00125.1
RBM43, DTX3L -> Complex 00126.1
MAGEB3, MAGEA1, IRX4, MAGEB6, RAD54B -> Complex 00127.1
GABBR2, EPHB3, CEACAM21, PODXL2 -> Complex 00128.1
ASIC1, ASIC2 -> Complex 00129.1
TKFC, ARL8A, ARL8B, SPG21 -> Complex 00130.1
LAMP2, SFXN5, SERHL2 -> Complex 00131.1
IL4R, IL13, IL13RA1 -> Complex 00132.1
A6NIL8, CHUK, FKBP5, STK11, CDC37, CDK15, TSSK6, CDK11A -> Complex 00133.1
PI4KA, HYCC1 -> Complex 00134.1
MAN1A1, BPNT2 -> Complex 00135.1
ARID5B, H2BC1 -> Complex 00136.1
FGD3, FGD4 -> Complex 00137.1
CCDC85A, BARD1 -> Complex 00138.1
SH3D19, SH3YL1 -> Complex 00139.1
KMO, OLFML3 -> Complex 00140.1
LOXL3, SP2 -> Complex 00141.1
NKX2-5, LRRTM3, SELENOH, RHOBTB2, FBXW2, ARIH1 -> Complex 00142.1
ZSCAN22, ZKSCAN2, ZSCAN16, ZSCAN32 -> Complex 00143.1
GKAP1, ARC, ANKS1B, RIN2 -> Complex 00144.1
SSR1, LRRC41, ITLN1 -> Complex 00145.1
SNAP29, STX1A -> Complex 00146.1
OSTM1, PCYOX1L, PATE1 -> Complex 00147.1
C1R, C1S, C1RL -> Complex 00148.1
NDUFB4, NDUFA10 -> Complex 00149.1
YJU2B, METTL23, PRCC, ESS2, SENP6, PRPF19 -> Complex 00150.1
HSPBAP1, ABHD10 -> Complex 00151.1
HOXA1, ZMIZ2, CXorf58 -> Complex 00152.1
RILPL1, CMIP, GPR119 -> Complex 00153.1
MCM3, MCM4, MCM2, MCM6, MCMBP -> Complex 00154.1
SERPINF1, L3MBTL2, CIZ1 -> Complex 00155.1
ELP1, PLEKHN1, ELP2, ELP3 -> Complex 00156.1
CBL, SHB, RFLNB, FBLIM1 -> Complex 00157.1
GRK4, GRK6 -> Complex 00158.1
CCNK, GTF2F2, CDK13, CDK12 -> Complex 00159.1
